Organism: Pseudomonas mendocina ymp
Source: RegPrecise 3
Regulator type: RNA regulatory element
Size: 3 genes in 1 operons
Method: comparative genomics reconstruction; positions are relative to the first gene's start codon

Regulated operons:
Operon ribE2-ribBA-ribH
  Element: GCAACGTTCTCAGGG... at -282 (score 102)
  ribE2 (Pmen_3856): Riboflavin synthase alpha chain (EC 2.5.1.9)
  ribBA (Pmen_3855): 3,4-dihydroxy-2-butanone 4-phosphate synthase / GTP cyclohydrolase II (EC 3.5.4.25)
  ribH (Pmen_3854): 6,7-dimethyl-8-ribityllumazine synthase (EC 2.5.1.9)

Regulon: FMN regulon
Biological process: Riboflavin biosynthesis
Effector: Flavin mononucleotide
Regulator family: RF00050
Regulog: FMN - Pseudomonadaceae
